Data on one enzyme class from the literature (BRENDA)
Reaction: Nomega-(ADP-D-ribosyl)-L-arginine + H2O = ADP-D-ribose + L-arginine
Natural substrates and products in Rattus norvegicus: ADP-ribose-arginine + H2O -> ADP-ribose + arginine (the presence of ecto-ADP-ribosyltransferase and arginine-specific ADP-ribosylation of cell-surface protein have been reported. Application of the method on the extracellular ADP-ribosylation of intact cells may help to reveal the role of the modification in physiological events such as cell adhesion or cell-cell communication) [Ohno 1995]; Nomega-(ADP-D-ribosyl)-L-arginine + H2O -> ADP-ribose + L-arginine [Osago 2008]; protein-Nomega-(ADP-D-ribosyl)-L-arginine + H2O -> ADP-ribose + protein-L-arginine [Osago 2008]
Substrates and products in Rattus norvegicus: ADP-ribose DABSYL-L-arginine methyl ester + H2O -> DABSYL-L-arginine methyl ester + ADP-ribose [Kim 1990]; ADP-ribose-L-arginine + H2O -> ADP-ribose + L-arginine [Takada 1993]; ADP-ribosylarginine methyl ester + H2O -> ADP-ribose + arginine methyl ester [Maehama 1994]; alpha-subunit of stimulating GTP-binding protein ADP-ribosylated + H2O -> alpha-subunit of stimulating GTP-binding protein + ADP-ribose (the GDP-bound form of ADP-ribosylated stimulating GTP-binding protein-alpha is more rapidly hydrolyzed than the GTPgammaS-bound form) [Maehama 1994]; cholera toxin A1-subunit ADP-ribosylated + H2O -> cholera toxin A1-subunit + ADP-ribose [Maehama 1994, Moss 1997]; nonmuscle actin ADP-ribosylated + H2O -> nonmuscle actin + ADP-ribose [Maehama 1994, Moss 1997]; lysozyme ADP-ribosylated + H2O -> ? [Takada 1994]; ADP-ribose-L-arginine + H2O -> ADP-ribose + L-arginine (as a GST-fusion protein, ADP-ribosylarginine formed by chicken heterophil arginine-specific ADP-ribosyltransferase) [Ohno 1995]; casein ADP-ribosylated + H2O -> ADP-ribose + casein [Ohno 1995]; maltose binding protein ADP-ribosylated + H2O -> maltose binding protein + ADP-ribose (MBP is ADP-ribosylated by an arginine-specific ADP-ribosyltransferase cholera toxin) [Ohno 1995]; alpha-subunit of stimulating GTP-binding protein ADP-ribosylated + H2O -> alpha-subunit of stimulating GTP-binding protein + ADP-ribose [Moss 1997]
Metals and ions in Rattus norvegicus: Mg2+ [Kim 1990, Takada 1993, Takada 1994, Miyaoka 1997, Moss 1997]; Mg2+ (synergistically stimulated by Mg2+ and dithiothreitol) [Moss 1992]; Mg2+ (as a GST-fusion protein) [Maehama 1994]
Activators (+) in Rattus norvegicus: dithiothreitol [Kim 1990, Takada 1994, Miyaoka 1997]; dithiothreitol (synergistically stimulated by Mg2+ and dithiothreitol) [Moss 1992, Moss 1997]; dithiothreitol (activity is increased about 10fold by 5 mM dithiothreitol) [Takada 1993]; dithiothreitol (as a GST-fusion protein) [Maehama 1994]
Inhibitors (-) in Rattus norvegicus: ADPribose (80% inhibition with 2 mM ADPribose) [Kim 1990]; Arginine methyl ester (15% inhibition with 2 mM arginine methyl ester) [Kim 1990]; ADP (inhibition with 1 mM ADP) [Maehama 1994]; ADP-ribosylarginine methyl ester [Maehama 1994]; ADPribose (inhibition with 1 mM ADP-ribose) [Maehama 1994]; alphaNAD+ (inhibition with 1 mM alphaNAD+) [Maehama 1994]; ADP [Takada 1994, Moss 1997]; ADPribose [Takada 1994, Moss 1997]
KM in Rattus norvegicus: 0.0053 mM for ADP-ribose DABSYL-L-arginine methyl ester (in presence of 15 mM magnesium and 5 mM DTT) [Kim 1990]; 0.005 mM for ADP-ribosylarginine methyl ester (as a GST-fusion protein) [Maehama 1994]
Specific activity in Rattus norvegicus: 0.00008 µmol/min/mg (partially purified from kidney) [Moss 1992]; 0.00009 µmol/min/mg (partially purified from liver) [Moss 1992]; 0.00009 µmol/min/mg (partially purified from muscle) [Moss 1992]; 0.00016 µmol/min/mg (partially purified from heart) [Moss 1992]; 0.00016 µmol/min/mg (partially purified from lung) [Moss 1992]; 0.00045 µmol/min/mg (partially purified from spleen) [Moss 1992]; 0.00046 µmol/min/mg (partially purified from testis) [Moss 1992]; 0.00049 µmol/min/mg (partially purified from brain) [Moss 1992]; 3.15 µmol/min/mg (after 20000fold purification) [Moss 1992]; 0.32 µmol/min/mg (as a GST-fusion protein) [Ohno 1995]; 0.00183 µmol/min/mg (as a GST-fusion protein in cerebrospinal fluid) [Miyaoka 1997]; 0.00815 µmol/min/mg (as a GST-fusion protein in brain cytosol) [Miyaoka 1997]; 0.55 µmol/min/mg (as a GST-fusion protein) [Konczalik 1999]
Localisation in Rattus norvegicus: cytosol (brain cytosol) [Miyaoka 1997]
Source tissue in Rattus norvegicus: brain [Kim 1990, Moss 1992, Takada 1993, Miyaoka 1997, Moss 1997, Konczalik 1999]; heart [Kim 1990, Moss 1992, Ohno 1995]; kidney [Kim 1990, Moss 1992]; liver [Kim 1990, Moss 1992]; muscle [Kim 1990, Moss 1992]; lung [Moss 1992]; spleen [Moss 1992, Moss 1997]; testis [Moss 1992, Ohno 1995, Moss 1997]; cerebrospinal fluid [Miyaoka 1997]
Molecular weight in Rattus norvegicus: 40000 Da (gel filtration) [Kim 1990]; 39000 Da (SDS-PAGE) [Moss 1992]; 39000 Da (immunoblot with polyclonal rabbit anti-rat brain hydrolase antibodies) [Moss 1992, Moss 1997]; 39000 Da [Takada 1993, Takada 1994]; 38000 Da [Miyaoka 1997]
Cloning in Rattus norvegicus: expression as a glutathione S-transferase-linked fusion protein in Escherichia coli [Moss 1992, Maehama 1994, Takada 1994, Ohno 1995, Miyaoka 1997, Moss 1997, Konczalik 1999]; wild-type and mutant rat hydrolases are expressed in Escherichia coli [Takada 1993, Takada 1994]
Purification in Rattus norvegicus: partial [Kim 1990, Moss 1997]; 20000 fold by DE-52, phenyl-Sepharose, hydroxylapatite, Affi-Gel 501 organo-mercurial agarose, Ultrogel AcA 54 [Moss 1992, Takada 1994, Moss 1997]; as a GST-fusion protein almost to homogeneity by affinity-column chromatography of glutathione-Sepharose [Maehama 1994]; using His-Bind metal chelation resin [Osago 2008]
Natural substrates and products in Mus musculus: Nomega-(ADP-D-ribosyl)-L-arginine + H2O -> ADP-ribose + L-arginine [Kato 2007]; protein-Nomega-(ADP-D-ribosyl)-L-arginine + H2O -> ADP-ribose + protein-L-arginine [Kato 2007]; ADP-ribose-arginine + H2O -> ADP-ribose + arginine [Mashimo 2014]; O-acetyl-ADP-ribose + H2O -> ADP-ribose + acetate (the reaction is catalyzed by isoform ARH3 only) [Mashimo 2014]
Substrates and products in Mus musculus: histones ADP-ribosylated + H2O -> ? [Takada 1994]; isoform ARH1 catalyzes the hydrolysis of the N-glycosidic bond of mono-(ADP-ribosyl)ated arginine, while isoform ARH3 hydrolyzes poly-(ADP-ribose) and O-acetyl-ADP-ribose [Mashimo 2014]
Metals and ions in Mus musculus: Mg2+ (synergistically stimulated by Mg2+ and dithiothreitol) [Moss 1992]; Mg2+ [Takada 1993, Takada 1994, Miyaoka 1997, Moss 1997]; Mg2+ (enzymatic activity requires 2 Mg2+) [Mashimo 2014]
Activators (+) in Mus musculus: dithiothreitol (synergistically stimulated by Mg2+ and dithiothreitol) [Moss 1992, Moss 1997]; dithiothreitol [Takada 1993, Takada 1994, Miyaoka 1997]
Function in Mus musculus: physiological function (isoform ARH1 is involved in the action by bacterial toxins as well as intumorigenesis. Isoform ARH3 participates in the degradation of poly-(ADP-ribose) that is synthesized by poly-(ADP-ribose) polymerase 1 in response to oxidative stress-induced DNA damage. Isoform ARH1 is involved in estrogen-stimulated tumorigenesis. Isoform ARH3 is involved in the regulation of parthanatos (PARP1-dependent cell death)) [Mashimo 2014]
Localisation in Mus musculus: cytoplasm (isoform ARH1 and ARH3) [Mashimo 2014]; mitochondrion (isoform ARH3) [Mashimo 2014]; nucleus (isoform ARH3) [Mashimo 2014]
Source tissue in Mus musculus: brain [Moss 1992, Takada 1993, Moss 1997, Konczalik 1999]; heart [Moss 1992, Ohno 1995]; fibroblast [Takada 1994]; brain (hypothalamus) [Miyaoka 1997]; brain (pyramidal cells of the cerebral cortex) [Miyaoka 1997]; brain (pyramidal cells of the hippocampus) [Miyaoka 1997]; brain (dorsal thalamus) [Miyaoka 1997]; brain (purkinje cells and deep nuclei of the cerebellum) [Miyaoka 1997]; brain (red nucleus, Darkschewitsch nucleus and medial parabrachial nucleus of the lower brainstem) [Miyaoka 1997]; brain (amygdala) [Miyaoka 1997]; brain (caudate-putamen and claustrum of the basal ganglia) [Miyaoka 1997]; brain (ependymal cells) [Miyaoka 1997]; brain (medial habenular nucleus and lateral habenular nucleus of the habenula) [Miyaoka 1997]; embryonic stem cell [Kato 2007]
Molecular weight in Mus musculus: 39000 Da (immunoblot with polyclonal rabbit anti-rat brain hydrolase antibodies) [Moss 1992, Moss 1997]; 39000 Da [Takada 1993, Takada 1994, Kato 2007]; 38000 Da [Miyaoka 1997]
pH optimum in Mus musculus: 7.5 (activity assay) [Kato 2007]
Temperature optimum in Mus musculus: 30 °C (activity assay) [Kato 2007]
Cloning in Mus musculus: expression in Escherichia coli [Takada 1993, Takada 1994, Moss 1997, Konczalik 1999]; fragments are cloned into a lambda FIX II vector, pGEM 3Z vector and the pKO Scrambler vector, cloned into a pcDNA4/V5-His or pGEX-2T vector to produce the recombinant wild-type plasmid [Kato 2007]
Purification in Mus musculus: partial [Moss 1992, Takada 1994]; using glutathione-Sepharose 4B [Kato 2007]
Natural substrates and products in Homo sapiens: 2'-O-acetyl-ADP-ribose + H2O -> ADP-ribose + acetate [Ono 2006]; ADPRH cleaves the glycosidic bond of ADP-ribose attached to an Arg residue of a protein [Kernstock 2009]
Substrates and products in Homo sapiens: ADP-ribose-L-arginine + H2O -> ADP-ribose + L-arginine [Takada 1993]; ADP-ribosylarginine + H2O -> ADP-ribose + L-arginine [Takada 1993]; structure-function relationship, overview [Li 2009]
Metals and ions in Homo sapiens: Mg2+ [Takada 1993, Ono 2006]; Mg2+ (required. The presence of both Mg2+ ions is required for the correct positioning of the distal ribose. The activity is abolished upon mutation of even a single Mg2+ coordinating residue) [Drown 2018]
Inhibitors (-) in Homo sapiens: ADP-ribose [Ono 2006, Drown 2018]; adenosine 5'-diphosphate(hydroxymethyl)pyrrolidinediol [Isabelle 2012]; CaCl2 [Drown 2018]
Ki in Homo sapiens: 0.002 mM for ADP-ribose (competitive inhibition) [Ono 2006]
IC50 in Homo sapiens: 0.164 mM for CaCl2 (pH 7.4, temperature not specified in the publication) [Drown 2018]; 0.228 mM for ADP-ribose (pH 7.4, temperature not specified in the publication) [Drown 2018]
KM in Homo sapiens: 0.0262 mM for ADP-ribosylarginine [Takada 1993]
Function in Homo sapiens: physiological function (protein-reversible ADP-ribosylation is an important posttranslational modification used to control enzymatic and protein activity in different biological systems. This modification regulates nitrogenase activity in several nitrogen-fixing bacterial species. ADP-ribosylation is catalyzed by ADP-ribosyltransferases and is reversed by ADP-ribosylhydrolases) [Li 2009]
Source tissue in Homo sapiens: brain [Takada 1993, Konczalik 1999]
Variants in Homo sapiens: D77/78N (mutant does not hydrolyze poly(ADP-ribose)) [Ono 2006]; E238/239Q (mutant hydrolyzes O-acetyl-ADP-ribose at rates similar to that of the wild-type) [Ono 2006]; E261/262Q (mutant hydrolyzes O-acetyl-ADP-ribose at rates similar to that of the wild-type) [Ono 2006]; E756D (the mutation completely abolishes catalytic activity) [Isabelle 2012]; The activity is abolished upon mutation of even a single Mg2+ coordinating residue [Drown 2018]
Subunits in Homo sapiens: structure comparison to the Azospirillum brasilense enzyme DraG [Li 2009]; x * 111000, SDS-PAGE [Isabelle 2012]
Molecular weight in Homo sapiens: 39000 Da (SDS-PAGE) [Takada 1993]; 39000 Da [Ono 2006]; 111000 Da (x * 111000, SDS-PAGE) [Isabelle 2012]
pH optimum in Homo sapiens: 7 (hydrolysis of O-acetyl-[14C]ADP-ribose catalyzed by ARH3) [Ono 2006]
Crystal structure in Homo sapiens: purified recombinant hARH1 in complex with K+ and ADP, mixing of equal volumes of protein solution containing 15-20 mg/ml protein in 20 mM HEPES, pH 7.0, 100 mM NaCl and 3 mM DTT with reservoir solution containing 150 mM lithium acetate and 25% w/v PEG 3350, at 20°C, equilibration over 0.75 ml reservoir solution, 2 weeks, X-ray diffraction structure determination and analysis at 1.9 A resolution [Kernstock 2009]; in complex with product ADP-ribose. The interactions of the adenosine and proximal ribose occur primarily through quasidomain D due to a relative movement of the adenosine moiety by 8.4 A and a rotation of about 105°. Comparison with ADP-ribose glycohydrolase ARH3 [Drown 2018]
Cloning in Homo sapiens: wild-type and mutant human hydrolases are expressed in Escherichia coli [Takada 1993, Konczalik 1999]; expression of His-tagged hARH1 in Escherichia coli strain BL21(DE3) [Kernstock 2009]
Purification in Homo sapiens: recombinant His-tagged hARH1 from Escherichia coli strain BL21(DE3) by nickel affinity chromatography, ultrafiltration, and gel filtration [Kernstock 2009]
Natural substrates and products in Meleagris gallopavo: ADP-ribose-arginine + H2O -> ADP-ribose + arginine (the presence of ADP-ribosyltransferases and ADP-ribosylhydrolases may lead to an ADP-ribosylation/de-ADP-ribosylation cycle, lending further support to the hypothesis that this covalent modification may have a regulatory function in animal cells) [Moss 1985]; ADP-ribose-arginine + H2O -> ADP-ribose + arginine (the presence of different enzymes and effectors controlling ADP-ribosylarginine synthesis and degradation is reminiscent of the protein kinase-phosphatase system) [Moss 1986]; ADP-ribose-arginine + H2O -> ADP-ribose + arginine [Moss 1988, Takada 1993, Takada 1994, Moss 1997, Konczalik 1999]
Substrates and products in Meleagris gallopavo: ADP-ribose-L-arginine + H2O -> ADP-ribose + L-arginine [Moss 1985, Moss 1986, Takada 1993]; 2'-phospho-ADP-ribosylarginine + H2O -> 2'-phospho-ADP-ribose + arginine [Moss 1986]; ADP-ribosylarginine + H2O -> ADP-ribose + L-arginine [Moss 1986]; ADP-ribosylguanidine + H2O -> ADP-ribose + guanidine (at pH less than 7, the enzme exhibits more activity toward ADP-ribosylguanidine than toward ADP-ribosylarginine. The ratio of activity in assays containing ADP-ribosylarginine to those with ADP-ribosylguanidine increases with pH) [Moss 1986]
Metals and ions in Meleagris gallopavo: Mg2+ (enhances, activation is maximal with 5-10 mM dithiothreitol and 5-10 mM Mg2+) [Moss 1985]; Mg2+ [Moss 1992, Takada 1993, Takada 1994, Moss 1997]
Activators (+) in Meleagris gallopavo: dithiothreitol (enhances, activation is maximal with 5-10 mM dithiothreitol and 5-10 mM MgCl2) [Moss 1985, Moss 1997]; dithiothreitol [Moss 1992, Takada 1993]; dithiothreitol (activated by Mg2+ and dithiothreitol) [Takada 1994]
Inhibitors (-) in Meleagris gallopavo: ADP (inhibition by ADP stronger than by AMP) [Moss 1986, Takada 1994, Moss 1997]; ADPribose (inhibition by ADPribose stronger than by ADP and AMP) [Moss 1986, Takada 1994, Moss 1997]; alphaNAD+ (inhibition by ADPribose stronger than by alphaNAD+ and betaNAD+) [Moss 1986]; AMP [Moss 1986, Takada 1994, Moss 1997]; betaNAD+ (inhibition by alphaNAD+ stronger than by betaNAD+) [Moss 1986]; dithiothreitol (incubation in 20 mM at 37°C leads to rapid loss of activity but addition of Mg2+ stabilizes the hydrolase against thermal inactivation) [Moss 1986, Takada 1994]; NaCl (inhibition with 200 mM) [Moss 1986, Moss 1997]; NaF (more than 80% inhibition with 5 mM) [Moss 1986, Moss 1997]; N-ethylmaleimide (after incubation with dithiothreitol at 30°C the thiol-sensitive and the thiol-resistant hydrolase are inactivated by NEM at 4°C , exposure to dithiothreitol at 4°C is sufficient to permit subsequent inactivation of the thiol-sensitive but not the thiol-resistant form by NEM) [Moss 1988]; NAD+ (10 mM Mg2+ or 10 mM Mg2+ plus 5 mM dithiothreitol reduces the extent of inactivation of thiol-sensitive and thiol-resistant hydrolase by NAD+) [Moss 1988]; NAD-arginine ADP-ribosyltransferase (10 mM Mg2+ or 10 mM Mg2+ plus 5 mM dithiothreitol reduces the extent of inactivation of thiol-sensitive and thiol-resistant hydrolase by NAD-arginine ADP-ribosyltransferase) [Moss 1988]
KM in Meleagris gallopavo: 0.0271 mM for ADP-ribosylguanidine [Moss 1986]; 0.0472 mM for 2'-phospho-ADP-ribosylarginine [Moss 1986]; 0.065 mM for ADP-ribosylarginine [Moss 1986]
Specific activity in Meleagris gallopavo: 0.0000476 µmol/min/mg [Moss 1986]; 0.0000395 µmol/min/mg (thiol-sensitive form) [Moss 1988]; 0.0000487 µmol/min/mg (thiol-resistant form) [Moss 1988]
Source tissue in Meleagris gallopavo: erythrocyte [Moss 1985, Moss 1986, Moss 1988, Moss 1992, Takada 1993, Takada 1994, Moss 1997, Konczalik 1999]
Subunits in Meleagris gallopavo: monomer (1 * 39000, SDS-PAGE) [Moss 1988, Takada 1994]
Molecular weight in Meleagris gallopavo: 40000 Da [Moss 1986]; 39000 Da (gel filtration, SDS-PAGE) [Moss 1988, Takada 1994, Moss 1997]; 39000 Da (immunoblot with polyclonal rabbit anti-rat brain hydrolase antibodies) [Moss 1992, Moss 1997]; 39000 Da [Takada 1993]
Purification in Meleagris gallopavo: partial by successive chromatography on DE-52 cellulose, phenyl-Sepharose and organomercurial agarose [Moss 1985, Takada 1994]; 800fold by DE-52, phenyl-Sepharose, carboxymethylcellulose, organomercurial agarose, Ultrogel AcA 54 [Moss 1986]; 200000fold by DE-52, phenyl-Sepharose, hydroxylapatite, Ultrogel AcA 54, Mono Q chromatography [Moss 1988, Takada 1994, Moss 1997]; depending on the procedure used for purification, either a thiol-resistant or a thiol-sensitive species can be isolated. Organomercurial chromatography apparently results in the formation of the thiol-sensitive species of hydrolase as the exposure of the thiol-resistant form to HgCl2 does [Moss 1988]; partial [Moss 1992]
Substrates and products in Oryctolagus cuniculus: ADP-ribose DABSYL-L-arginine methyl ester + H2O -> DABSYL-L-arginine methyl ester + ADP-ribose [Kim 1990]
Inhibitors (-) in Oryctolagus cuniculus: ADPribose (80% inhibition with 2 mM ADPribose) [Kim 1990]; Arginine methyl ester (15% inhibition with 2 mM arginine methyl ester) [Kim 1990]; ADPribose [Takada 1994, Moss 1997]
Source tissue in Oryctolagus cuniculus: brain [Kim 1990, Moss 1997]; muscle [Kim 1990]
Molecular weight in Oryctolagus cuniculus: 40000 Da (gel filtration) [Kim 1990]
Purification in Oryctolagus cuniculus: partial [Takada 1994]
Natural substrates and products in Gallus gallus: ADP-ribose-arginine + H2O -> ADP-ribose + arginine (ADP-ribosylarginine hydrolase presumably regenerates an arginine site that can be ADP-ribosylated by NAD-arginine ADP-ribosyltransferase. The balance between these two opposing enzymatic activities may control some aspects of cellular metabolism) [Kim 1990]
Substrates and products in Gallus gallus: ADP-ribose DABSYL-L-arginine methyl ester + H2O -> DABSYL-L-arginine methyl ester + ADP-ribose [Kim 1990]
Inhibitors (-) in Gallus gallus: ADPribose (80% inhibition with 2 mM ADPribose) [Kim 1990]; Arginine methyl ester (15% inhibition with 2 mM arginine methyl ester) [Kim 1990]
Source tissue in Gallus gallus: muscle [Kim 1990]
Molecular weight in Gallus gallus: 40000 Da (gel filtration) [Kim 1990]
Purification in Gallus gallus: homogenate of chicken muscle cells from tissue culture was centrifugated and the supernatant dialyzed [Kim 1990]
Metals and ions in Bos taurus: Mg2+ [Moss 1992, Takada 1993, Moss 1997]
Source tissue in Bos taurus: brain [Moss 1992, Takada 1993, Moss 1997, Konczalik 1999]
Molecular weight in Bos taurus: 39000 Da (immunoblot with polyclonal rabbit anti-rat brain hydrolase antibodies) [Moss 1992, Moss 1997]; 39000 Da [Takada 1993]
Purification in Bos taurus: partial [Moss 1992]
Function in Xenopus laevis: physiological function (the abundance of Adprhl1 protein in tadpole hearts is tightly controlled through a negative regulatory mechanism targeting the 5'-coding sequence of Xenopus adprhl1. Overexpression of full length Adprhl1 variants modified to escape such repression, also disrupts cardiac myofibrillogenesis. Disarrayed myofibrils persist that show extensive branching, with sarcomere division occurring at the actin-Z-disc boundary. Adprhl1-positive cells contain thin actin threads, connected to numerous circular branch points. Recombinant Adprhl1 can localize to stripes adjacent to the Z-disc) [Smith 2016]
Source tissue in Xenopus laevis: heart [Smith 2016]
Crystal structure in Xenopus laevis: modeling of structure [Smith 2016]
Natural substrates and products in Rhodospirillum rubrum: ADP-ribose-arginine + H2O -> ADP-ribose + arginine [Moss 1985]; ADP-ribose-arginine + H2O -> ADP-ribose + arginine (in Rhodospirillium rubrum, a nitrogen-fixing microorganism, ADP-ribosylation of an arginine residue in a nitrogenase inhibits its activity. Inactivation of the nitrogenase can be reversed by a hydrolase which cleaves the ADP-ribose-arginine bond) [Moss 1988]; ADP-ribose-arginine + H2O -> ADP-ribose + arginine (the existence of a ADP-ribosylation cycle was established in the bacterium Rhodospirillium rubrum where it regulates dinitrogenase reductase, a key enzyme in nitrogen fixation) [Kim 1990, Takada 1993, Takada 1994, Ohno 1995, Moss 1997, Konczalik 1999]; ADP-ribose-arginine + H2O -> ADP-ribose + arginine (in nitrogen fixing bacteria, Rhodospirillium rubrum, ADP-ribosylation-de-ADP-ribosylation of a specific arginine-residue of dinitrogenase reductase has been shown to regulate the enzyme activity) [Miyaoka 1997]
Metals and ions in Cavia porcellus: Mg2+ [Moss 1992, Takada 1993, Moss 1997]
Source tissue in Cavia porcellus: brain [Moss 1992, Takada 1993, Moss 1997]
Purification in Cavia porcellus: partial [Moss 1992]
Metals and ions in Sus scrofa: Mg2+ [Moss 1992, Takada 1994]
Source tissue in Sus scrofa: brain [Moss 1992]
Purification in Sus scrofa: partial [Takada 1994]
Source tissue in Ovis aries: brain [Moss 1992, Moss 1997]
Purification in Ovis aries: partial [Takada 1994]

Enzyme: EC 3.2.2.19: [protein ADP-ribosylarginine] hydrolase.
Class: Hydrolases > Glycosylases > Hydrolysing N-glycosyl compounds
Synonyms: More, ADP-ribosylarginine hydrolase, ADP-ribosylarginine glycohydrolase, ADP-ribose-L-arginine cleavage enzyme, PARG, ADP-ribose-L-arginine cleaving enzyme, Nomega-(ADP-D-ribosyl)-L-arginine ADP-ribosylhydrolase, ARH3, AAH, [protein ADP-ribosylarginine] hydrolase, poly-(ADP-ribose) glycohydrolase, O-acetyl-ADP-ribose hydrolase, ADP-ribosyl(arginine)protein hydrolase, ADPRH, poly(ADP-ribose) glycohydrolase, ADP-ribosylhydrolase 1, hARH1, ADP-ribosylhydrolase, ADP-ribosylhydrolase 3, ADP-ribosyl-acceptor hydrolase, ARH1, mono-ADP-ribosyl-arginine hydrolase, ADP-ribosylhydrolase-like 1, AdprHl1
Protein in Rattus norvegicus: studied in [Kim 1990, Moss 1992, Takada 1993, Maehama 1994, Takada 1994, Ohno 1995, Miyaoka 1997, Moss 1997, Konczalik 1999, Osago 2008]
Names used in Rattus norvegicus: AAH [Osago 2008]; ADP-ribosylarginine hydrolase [Osago 2008]; [protein ADP-ribosylarginine] hydrolase [Osago 2008]
Protein in Mus musculus: studied in [Moss 1992, Takada 1993, Takada 1994, Ohno 1995, Miyaoka 1997, Moss 1997, Konczalik 1999, Kato 2007, Mashimo 2014]
Names used in Mus musculus: ADP-ribosyl(arginine)protein hydrolase [Kato 2007]; ADP-ribosylarginine hydrolase [Kato 2007]; ADPRH [Kato 2007]; [protein ADP-ribosylarginine] hydrolase [Kato 2007]; ADP-ribosyl-acceptor hydrolase [Mashimo 2014]; ARH1 (isoform) [Mashimo 2014]; ARH3 (isoform) [Mashimo 2014]; mono-ADP-ribosyl-arginine hydrolase [Mashimo 2014]
Protein in Homo sapiens: studied in [Takada 1993, Konczalik 1999, Ono 2006, Li 2009, Isabelle 2012]; cotNE (P54944) (hARH1) [Kernstock 2009]; ADPRH (P54922) [Drown 2018]
Names used in Homo sapiens: ARH3 [Ono 2006, Li 2009]; O-acetyl-ADP-ribose hydrolase [Ono 2006]; poly-(ADP-ribose) glycohydrolase [Ono 2006]; ADP-ribosylhydrolase 1 [Kernstock 2009]; ADPRH [Kernstock 2009, Drown 2018]; hARH1 [Kernstock 2009]; ADP-ribosylhydrolase [Li 2009]; ADP-ribosylhydrolase 3 [Li 2009]; the enzyme is a member of the ADP-ribosylhydrolase family [Li 2009]; PARG [Isabelle 2012]; poly(ADP-ribose) glycohydrolase [Isabelle 2012]; ARH1 [Drown 2018]
Protein in Meleagris gallopavo: studied in [Moss 1985, Moss 1986, Moss 1988, Moss 1992, Takada 1993, Takada 1994, Moss 1997, Konczalik 1999]
Protein in Oryctolagus cuniculus: studied in [Kim 1990, Takada 1994, Moss 1997]
Protein in Gallus gallus: studied in [Kim 1990]
Protein in Bos taurus: studied in [Moss 1992, Takada 1993, Moss 1997, Konczalik 1999]
Protein in Xenopus laevis: adprhl1 (Q6AZR2) [Smith 2016]
Names used in Xenopus laevis: ADP-ribosylhydrolase-like 1 [Smith 2016]; AdprHl1 [Smith 2016]
Protein in Rhodospirillum rubrum: studied in [Moss 1985, Moss 1988, Kim 1990, Moss 1992, Takada 1993, Takada 1994, Ohno 1995, Miyaoka 1997, Moss 1997, Konczalik 1999]
Protein in Cavia porcellus: studied in [Moss 1992, Takada 1993, Moss 1997]
Protein in Sus scrofa: studied in [Moss 1992, Takada 1994]
Protein in Ovis aries: studied in [Moss 1992, Takada 1994, Moss 1997]

References:
[Moss 1985] Moss, J.; Jacobson, M.K.; Stanley, S.J. Reversibility of arginine-specific mono(ADP-ribosyl)ation: identification in erythrocytes of an ADP-ribose-L-arginine cleavage enzyme (1985), Proc. Natl. Acad. Sci. USA, 82, 5603-5607.
[Moss 1986] Moss, J.; Oppenheimer, N.J.; West, R.E.; Stanley, S.J. Amino acid specific ADP-ribosylation: substrate specificity of an ADP-ribosylarginine hydrolase from turkey erythrocytes (1986), Biochemistry, 25, 5408-5414.
[Moss 1988] Moss, J.; Tsai, S.C.; Adamik, R.; Chen, H.C.; Stanley, S.J. Purification and characterization of ADP-ribosylarginine hydrolase from turkey erythrocytes (1988), Biochemistry, 27, 5819-5823.
[Kim 1990] Kim, E.S.; Graves, D.J. Development of a high-performance liquid chromatography assay method and characterization of adenosine diphosphate-ribosylarginine hydrolase in skeletal muscle (1990), Anal. Biochem., 187, 251-257.
[Moss 1992] Moss, J.; Stanley, S.J.; Nightingale, M.S.; Murtagh, J.J.; Monaco, L.; Mishima, K.; Chen, H.C.; Williamson, K.C.; Tsai, S.C. Molecular and immunological characterization of ADP-ribosylarginine hydrolases (1992), J. Biol. Chem., 267, 10481-10488.
[Takada 1993] Takada, T.; Iida, K.; Moss, J. Cloning and site-directed mutagenesis of human ADP-ribosylarginine hydrolase (1993), J. Biol. Chem., 268, 17837-17843.
[Maehama 1994] Maehama, T.; Nishina, H.; Katada, T. ADP-ribosylarginine glycohydrolase catalyzing the release of ADP-ribose from the cholera toxin-modified alpha-subunits of GTP-binding proteins (1994), J. Biochem., 116, 1134-1138.
[Takada 1994] Takada, T.; Okazaki, I.J.; Moss, J. ADP-Ribosylarginine hydrolases (1994), Mol. Cell. Biochem., 138, 119-122.
[Ohno 1995] Ohno, T.; Tsuchiya, M.; Osago, H.; Hara, N.; Jidoi, J.; Shimoyama, M. Detection of arginine-ADP-ribosylated protein using recombinant ADP-ribosylarginine hydrolase (1995), Anal. Biochem., 231, 115-122.
[Miyaoka 1997] Miyaoka, T.; Tsuchiya, M.; Yamada, K.; Badruzzaman, M.; Yamamori, C.; Ishino, H.; Shimoyama, M. Immunohistochemical localization of ADP-ribosylarginine hydrolase in rodent CNS (1997), Brain Res., 746, 1-9.
[Moss 1997] Moss, J.; Zolkiewska, A.; Okazaki, I. ADP-ribosylarginine hydrolases and ADP-ribosyltransferases (1997), Adv. Exp. Med. Biol., 419, 25-33.
[Konczalik 1999] Konczalik, P.; Moss, J. Identification of critical, conserved vicinal aspartate residues in mammalian and bacterial ADP-ribosylarginine hydrolases (1999), J. Biol. Chem., 274, 16736-16740.
[Ono 2006] Ono, T.; Kasamatsu, A.; Oka, S.; Moss, J. The 39-kDa poly(ADP-ribose) glycohydrolase ARH3 hydrolyzes O-acetyl-ADP-ribose, a product of the Sir2 family of acetyl-histone deacetylases (2006), Proc. Natl. Acad. Sci. USA, 103, 16687-16691.
[Osago 2008] Osago, H.; Terashima, M.; Hara, N.; Yamada, K.; Tsuchiya, M. A new detection method for arginine-specific ADP-ribosylation of protein - A combinational use of anti-ADP-ribosylarginine antibody and ADP-ribosylarginine hydrolase (2008), J. Biochem. Biophys. Methods, 70, 1014-1019.
[Kato 2007] Kato, J.; Zhu, J.; Liu, C.; Moss, J. Enhanced sensitivity to cholera toxin in ADP-ribosylarginine hydrolase-deficient mice (2007), Mol. Cell. Biol., 27, 5534-5543.
[Kernstock 2009] Kernstock, S.; Koch-Nolte, F.; Mueller-Dieckmann, J.; Weiss, M.S.; Mueller-Dieckmann, C. Cloning, expression, purification and crystallization as well as X-ray fluorescence and preliminary X-ray diffraction analyses of human ADP-ribosylhydrolase 1 (2009), Acta Crystallogr. Sect. F, 65, 529-532.
[Li 2009] Li, X.D.; Huergo, L.F.; Gasperina, A.; Pedrosa, F.O.; Merrick, M.; Winkler, F.K. Crystal structure of dinitrogenase reductase-activating glycohydrolase (DraG) reveals conservation in the ADP-ribosylhydrolase fold and specific features in the ADP-ribose-binding pocket (2009), J. Mol. Biol., 390, 737-746.
[Mashimo 2014] Mashimo, M.; Kato, J.; Moss, J. Structure and function of the ARH family of ADP-ribosyl-acceptor hydrolases (2014), DNA Repair, 23, 88-94.
[Isabelle 2012] Isabelle, M.; Gagne, J.P.; Gallouzi, I.E.; Poirier, G.G. Quantitative proteomics and dynamic imaging reveal that G3BP-mediated stress granule assembly is poly(ADP-ribose)-dependent following exposure to MNNG-induced DNA alkylation (2012), J. Cell Sci., 125, 4555-4566.
[Drown 2018] Drown, B.S.; Shirai, T.; Rack, J.G.M.; Ahel, I.; Hergenrother, P.J. Monitoring poly(ADP-ribosyl)glycohydrolase activity with a continuous fluorescent substrate (2018), Cell Chem. Biol., 25, 1562-1570 .
[Smith 2016] Smith, S.J.; Towers, N.; Saldanha, J.W.; Shang, C.A.; Mahmood, S.R.; Taylor, W.R.; Mohun, T.J. The cardiac-restricted protein ADP-ribosylhydrolase-like 1 is essential for heart chamber outgrowth and acts on muscle actin filament assembly (2016), Dev. Biol., 416, 373-388 .